pentadecanoic acid
Sus scrofa, Comparative Toxicogenomics Database, MeSH C117025

Effects on cell and tissue processes:
- [Dietary Fats affects long-chain fatty acid metabolic process] which results in increased abundance of pentadecanoic acid, in Cecum (PMID 31360149)
- [Dietary Fats affects long-chain fatty acid metabolic process] which results in increased abundance of pentadecanoic acid, in Colon (PMID 31360149)
- [Sodium Glutamate affects long-chain fatty acid metabolic process] which results in decreased abundance of pentadecanoic acid, in Colon (PMID 31360149)
